M1 metallopeptidases
Organism: Homo sapiens
Source: HGNC, mainclass

Members (13):
ANPEP, AOPEP, ENPEP, ERAP1, ERAP2, LNPEP, LTA4H, LVRN, NPEPPS, RNPEP, RNPEPL1, TAF2, TRHDE